# BCL-XL complex
Organism: Homo sapiens
Complex Portal accession: CPX-298
Also called: BCL-XL homodimer; BCL-XL dimer; BCL2L1 homodimer
Assembly: Homodimer

Anti-apoptotic key regulator of the intrinsic apoptotic pathway, preventing activation of the cell death mediators BAX and BAK, one or both of which are required for the execution phase of apoptosis, preventing the release of mitochondrial proteins. Normally cytosolic, binds to the membrane upon activation by caspase cleavage.

Properties: Homodimerization of the pro-survival protein Bcl-XL in the cytosol involves a C-terminal membrane-targeting alpha-helix from one monomer and a hydrophobic groove on the other monomer.

Gene Ontology: Bcl-2 family protein complex (GO:0097136); negative regulation of mitochondrial outer membrane permeabilization involved in apoptotic signaling pathway (GO:1901029); negative regulation of release of cytochrome c from mitochondria (GO:0090201)

Components:
1. BCL2L1 (Bcl-2-like protein 1, UniProt Q07817-1), 2 copies

PDB structures: 4C52, 3ZLR, 3INQ, 3wiz, 4QVX, 4PPI, 4TUH, 4C5D, 4CIN, 2b48
Evidence: physical interaction evidence used in manual assertion (ECO:0000353); intact:EBI-7083784
References: PMID 14634621